Relations of Homo sapiens TMEM14A in Comparative Toxicogenomics Database, through Pathway Commons
Gene-to-gene relations here were derived automatically, often by joining two papers through a shared chemical. They need not mean that one gene acts on the other.

TMEM14A has its state changed by ABCB1 [PMID 25728017, 28903495]; ALAD [PMID 16341691, 19515364, 20510440, 28903495, 30025905, 30081045]; ALDH2 [PMID 28212632, 28903495]; AQP7 [PMID 11972053, 32406909]; AQP9 [PMID 11972053, 19341753, 32406909]; AS3MT [PMID 28537708, 32406909]; BACH1 [PMID 28903495, 36096218]; CTSL [PMID 23968587, 32406909]; GCLM [PMID 25728017, 28903495]; GSTO1 [PMID 16930657, 32406909]; GSTT1 [PMID 25728017, 28903495]; HECTD4 [PMID 28212632, 28903495]; MT2A [PMID 22005883, 28903495]; MYL2 [PMID 28212632, 28903495]; PNP [PMID 12928150, 19248796, 32406909]; SLC11A2 [PMID 25483413, 28903495]; SLC4A7 [PMID 17687451, 28903495]; SLCO1B1 [PMID 16479312, 32406909]; STIM1 [PMID 24953315, 28903495]; TRPC1 [PMID 24953315, 28903495]; VDR [PMID 19515364, 20692022, 23433214, 28903495].
TMEM14A is affected by (-)-epigallocatechin 3-gallate [PMID 22079256]; 17beta-estradiol [PMID 23019147]; 4-\{[(5,5,8,8-tetramethyl-5,6,7,8-tetrahydronaphthalen-2-yl)carbonyl]amino\}benzoic acid [PMID 16982809]; Copper [PMID 20971185]; Didecyldimethylammonium [PMID 32763356]; Lactic Acid [PMID 30851411]; N(alpha)-methyl-L-tryptophan [PMID 31054353]; Rosiglitazone [PMID 16982809]; arsenite(3-) [PMID 32406909]; benzo[a]pyrene [PMID 27901495]; bisphenol A [PMID 30903817]; chromium(6+) [PMID 30690063]; cisplatin [PMID 27594783]; cobalt dichloride [PMID 19320972]; copper(II) sulfate [PMID 19549813]; cyclosporin A [PMID 20106945, 25562108]; dicrotophos [PMID 28302478]; hydrogen peroxide [PMID 20044591]; lead(0) [PMID 28903495]; leflunomide [PMID 28988120]; methyl methanesulfonate [PMID 23649840]; paracetamol [PMID 29067470]; perfluorononanoic acid [PMID 32588087]; potassium chromate [PMID 22079256, 22714537]; quercetin [PMID 21632981].
TMEM14A is affected by sodium arsenite [PMID 28595984, 34032870]; temozolomide [PMID 31758290]; trichostatin A [PMID 24935251, 28542535]; tunicamycin [PMID 22378314]; valproic acid [PMID 17292431, 23179753, 25979313].
TMEM14A is in a complex with G3BP1.